# Syndromic multisystem autoimmune disease
KEGG disease H01232
Category: Immune system disease

Syndromic multisystem autoimmune disease is a group of hereditary disorders that have a number of clinical features in addition to autoimmune disease. For example, ADMFD is characterized by organomegaly, failure to thrive, developmental delay, dysmorphic features, and autoimmune inflammatory cell infiltration of the lungs, liver and gut.

## Genes
  (ADMFD) ITCH (itchy E3 ubiquitin protein ligase)
  (AIS1) FOXD3 (forkhead box D3)
  (AIS6) SIAE (sialic acid acetylesterase)
  (AIMTBS) PDCD1 (programmed cell death 1)

## Pathways
  TNF signaling pathway (hsa04668)
  Endocytosis (hsa04144)
  Ubiquitin mediated proteolysis (hsa04120)

## Subgroups
  Multisystem autoimmune disease with facial dysmorphism (ADMFD)
  Autoimmune disease, susceptibility to (AIS)
  Autoimmune disease with susceptibility to mycobacterium tuberculosis (AIMTBS)

## Classification
  Human diseases in ICD-11 classification > 04 Diseases of the immune system > Nonorgan specific systemic autoimmune disorders > 4A43  Overlap or undifferentiated nonorgan specific systemic autoimmune disease

## Cross-references
  ICD-11: 4A43.Y
  MeSH: D001327
  OMIM: 613385 607836 613551 621004

## References
  Lohr NJ et al. Human ITCH E3 ubiquitin ligase deficiency causes syndromic multisystem autoimmune disease. Am J Hum Genet 86:447-53 (2010) PMID:20170897 [ADMFD]
  Alkhateeb A et al. Candidate functional promoter variant in the FOXD3 melanoblast developmental regulator gene in autosomal dominant vitiligo. J Invest Dermatol 125:388-91 (2005) PMID:16098053 [AIS1]
  Surolia I et al. Functionally defective germline variants of sialic acid acetylesterase in autoimmunity. Nature 466:243-7 (2010) PMID:20555325 [AIS6]
  Ogishi M et al. Inherited PD-1 deficiency underlies tuberculosis and autoimmunity in a child. Nat Med 27:1646-1654 (2021) PMID:34183838 [AIMTBS]
